Pathway: glycolysis
Organism: Petrotoga mobilis (strain DSM 10674 / SJ95)

Class: Carbohydrate degradation

Sub-pathway: pyruvate from D-glyceraldehyde 3-phosphate
Step 4 of 5: Enolase, gene eno (Pmob_1722), UniProt A9BIS7, EC 4.2.1.11
  (2R)-2-phosphoglycerate = phosphoenolpyruvate + H2O [RHEA:10164]
  Cofactors: Mg(2+)
  Location: Cytoplasm. Secreted. Cell surface
  Evidence for the pathway: by sequence model
